L-rhamnose degradation II

Organisms with evidence: Aureobasidium pullulans, Azotobacter vinelandii NBRC 102612, Burkholderia cenocepacia, Debaryomyces hansenii hansenii CBS767, Scheffersomyces stipitis CBS 6054
Source: MetaCyc

Reactions in order:
1. L-rhamnopyranose <=> L-rhamnofuranose (RXN-12149; spontaneous)
2. L-rhamnofuranose + NAD(P)+ => L-rhamnono-1,4-lactone + NAD(P)H + H+ (EC 1.1.1.378; RXN-12158)
   enzyme: (NADP+) L-rhamnofuranose 1-dehydrogenase [Sphingomonas sp. SKA58], encoded by lra1 (SKA58_03570)
   enzyme: (NADP)+ L-rhamnofuranose 1-dehydrogenase [Azotobacter vinelandii DJ], encoded by lra1 (Avin_09160)
3. L-rhamnofuranose + NAD+ <=> L-rhamnono-1,4-lactone + NADH + H+ (EC 1.1.1.173; L-RHAMNOSE-1-DEHYDROGENASE-RXN)
   enzyme: NAD+-dependent L-rhamnofuranose 1-dehydrogenase [Scheffersomyces stipitis], encoded by LRA1 (PICST_50944)
   enzyme: (NAD+) L-rhamnofuranose 1-dehydrogenase [Azotobacter vinelandii DJ], encoded by lra1 (Avin_09160)
   enzyme: (NAD+) L-rhamnofuranose 1-dehydrogenase [Sphingomonas sp. SKA58], encoded by lra1 (SKA58_03570)
   enzyme: NAD+-dependent L-rhamnofuranose 1-dehydrogenase, gene not recorded (protein NAD+-dependent L-rhamnose 1-dehydrogenase); inhibited by Co2+, Zn2+, Mg2+, iodoacetate, EDTA, p-mercuribenzoate, Cu2+
   follows step 1
4. H2O + L-rhamnono-1,4-lactone => L-rhamnonate + H+ (EC 3.1.1.65; L-RHAMNONO-14-LACTONASE-RXN)
   enzyme: L-rhamnono-γ-lactonase [Debaryomyces hansenii], encoded by LRA2 (Q6BQZ8); inhibited by Cu2+, Fe2+, Zn2+
   follows step 2
5. L-rhamnonate => H2O + 2-dehydro-3-deoxy-L-rhamnonate (EC 4.2.1.90; L-RHAMNONATE-DEHYDRATASE-RXN)
   enzyme: L-rhamnoate dehydratase, gene not recorded
   enzyme: L-rhamnonate dehydratase [Sphingomonas sp. SKA58], encoded by lra3 (SKA58_03580)
   enzyme: L-rhamnonate dehydratase [Escherichia coli], encoded by rhmD (b2247); cofactors: Mg2+; located in cytosol
   enzyme: L-rhamnoate dehydratase [Azotobacter vinelandii DJ], encoded by lra3
6. 2-dehydro-3-deoxy-L-rhamnonate <=> pyruvate + (S)-lactaldehyde (EC 4.1.2.53; RXN0-5433)
   enzyme: 2-keto-3-deoxy-L-rhamnoate aldolase [Scheffersomyces stipitis], encoded by LRA4 (A3LZU9)
   enzyme: 2-keto-3-deoxy-L-rhamnonate aldolase [Escherichia coli], encoded by yfaU (b2245); cofactors: Mg2+; located in cytosol
   enzyme: 2-keto-3-deoxy-L-rhamnoate aldolase, gene not recorded; cofactors: Ni2+, Mn2+, Co2+, Zn2+
   enzyme: 2-keto-3-deoxy-L-rhamnoate aldolase [Azotobacter vinelandii DJ], encoded by lra4
7. (S)-lactaldehyde + NADP+ + H2O => (S)-lactate + NADPH + 2 H+ (EC 1.2.1.-; RXN-12165)
   enzyme: NADP+L-lactaldehyde dehydrogenase [Scheffersomyces stipitis], encoded by LADH (A3LNE3)
8. (S)-lactaldehyde + NAD+ + H2O => (S)-lactate + NADH + 2 H+ (EC 1.2.1.22; LACTALDDEHYDROG-RXN)
   enzyme: L-lactaldehyde dehydrogenase [Chloroflexus aurantiacus J-10-fl], encoded by rhaEW (A9WGG0)
   enzyme: lactaldehyde dehydrogenase [Bacillus subtilis], encoded by rhaEW (BSU31220)
   enzyme: NAD+ L-lactaldehyde dehydrogenase [Scheffersomyces stipitis], encoded by LADH (A3LNE3)
   enzyme: L-lactaldehyde dehydrogenase, gene not recorded
   enzyme: lactaldehyde dehydrogenase [Escherichia coli], encoded by aldA (b1415); activated by a sulfhydryl group; inhibited by (S)-lactaldehyde, iodoacetate, Cu2+, NADH; located in cytosol
   enzyme: lactaldehyde dehydrogenase [Methanocaldococcus jannaschii], encoded by MJ1411; inhibited by iodoacetamide, N-ethylmaleimide
   enzyme: L-lactaldehyde dehydrogenase [Azotobacter vinelandii DJ], encoded by ladh (C1DMY3)
   follows step 6

Genes (13): lra1, LRA1, LRA2, lra3, rhmD, LRA4, yfaU, lra4, LADH, rhaEW, aldA, MJ1411, ladh

Identifier: PWY-6713
Synonyms: aldolase pathway
Pathway class: L-rhamnose Degradation
Expected taxonomic range: Bacteria; Fungi
Key reactions: 2-keto-3-deoxy-L-rhamnoate aldolase
References: PMID 4335867, 18793327, 18505728, 19187228

Summary:
General Background

L-rhamnose is a 6-deoxy-aldohexose that occurs in nature.

Some fungi and bacteria posess an L-rhamnose degradation pathway that involves non-phosphorylated intermediates (this pathway), analogous to the Entner-Doudoroff pathway II (non-phosphorylative). This pathway is in contrast to the known bacterial L-rhamnose degradation pathway which involves phosphorylated intermediates (see L-rhamnose degradation I).

Genes encoding enzymes of this pathway in Scheffersomyces stipitis CBS 6054 (previously known as Pichia stipitis), Debaryomyces hansenii hansenii CBS767 and Azotobacter vinelandii NBRC 102612 have been cloned, expressed and their products functionally characterized. Phylogenetic studies of the fungal and bacterial 2-keto-3-deoxy-L-rhamnoate aldolases (L-KDR aldolases) suggested that they are unrelated evolutionarily. Their respective non-phosphorylative L-rhamnose degradation pathways appear to have evolved independently and are the result of convergent evolution (in [PMID 18505728] and in [PMID 19187228]).

In Sphingomonas sp. SKA58, a variation of this non-phosphorylative pathway was demonstrated in which 2-dehydro-3-deoxy-L-rhamnonate is oxidized to L-2,4-diketo-3-deoxyrhamnonate, followed by hydrolysis of this compound to pyruvate and (S)-lactate (L-lactate) [PMID 19187228] (see pathway L-rhamnose degradation III).

About This Pathway

The first reaction in this pathway shows the spontaneous conversion of the pyranose ring form of L-rhamnose to its furanose ring form L-rhamnofuranose (the α and β anomers of each form are not specified here). This reaction is shown because the reaction that follows is catalyzed by L-rhamnose 1-dehydrogenase (EC 1.1.1.173) which specifies L-rhamnofuranose as a substrate and L-rhamnono-1,4-lactone (L-rhamnono-γ-lactone) as a product. As noted in [PMID 4335867], a δ-lactone (1,5-lactone) would be produced by a pyranose ring form. Because the pyranose ring appears to be more stable than the furanose ring in aqueous solution (in [Ma98] and reviewed in [Franks87]) this raises a question as to the actual identity of the lactone (1,4-lactone versus 1,5-lactone) produced in the dehydrogenase reaction. To date it has been identified as the 1,4-lactone [PMID 18505728, 19187228, 18793327].

The genes encoding enzymes of this pathway in Scheffersomyces stipitis CBS 6054, Debaryomyces hansenii hansenii CBS767, Azotobacter vinelandii NBRC 102612 and Burkholderia cenocepacia have been identified in homologous clusters and designated lra1, lra2, lra3 and lra4. In Scheffersomyces stipitis CBS 6054 (Pichia stipitis), Debaryomyces hansenii hansenii CBS767 and Azotobacter vinelandii NBRC 102612 they were shown to encode L-rhamnose 1-dehydrogenase, L-rhamnono-γ-lactonase, L-rhamnoate dehydratase and 2-keto-3-deoxy-L-rhamnoate aldolase functions, respectively. The products of the pathway are (S)-lactaldehyde and pyruvate [PMID 18505728]. This pathway is the significant physiological origin of (S)-lactaldehyde in fungi. In addition, a L-lactaldehyde dehydrogenase that produces (S)-lactate (L-lactate) was cloned and characterized in Scheffersomyces stipitis CBS 6054 and Azotobacter vinelandii NBRC 102612 ([PMID 18505728, 19187228, 18793327]).

In Sphingomonas sp. SKA58 the first three enzymatic reactions of this pathway are shared, but the last two reactions of the pathway were shown to be catalyzed by L-2-keto-3-deoxyrhamnoate 4-dehydrogenase and L-2,4-diketo-3-deoxyrhamnoate hydrolase encoded by genes lra5 and lra6, respectively. pyruvate and (S)-lactate are the end products of that pathway variant and (S)-lactaldehyde was not produced [PMID 19187228] (see pathway L-rhamnose degradation III).
